inulin degradation (MetaCyc pathway; reactions matched in BKMS-react)

1. alpha-D-fructofuranose-beta-D-fructofuranose 2',1:2,3'-dianhydride + H2O = inulobiose
   enzyme: difructose-dianhydride-III synthase (EC 4.2.1.178)
   note: natural substrates
   ids: MetaCyc RXN-22585; BRENDA BS460136,BS460137,BS460176
2. inulobiose + H2O = D-fructofuranose
   enzyme: beta-fructofuranosidase (EC 3.2.1.26) [Saccharomyces cerevisiae S288C SUC2; Arabidopsis thaliana CINV1, CINV2, CWINV1, CWINV2, CWINV4, CWINV5, BFRUCT3, BFRUCT4, INVA, INVB, INVC, INVD; Bacillus subtilis subsp. subtilis str. 168 sacA]
   note: natural substrates
   ids: MetaCyc RXN-22587
3. inulin = inulin + difructose anhydride III
   enzyme: inulin fructotransferase (DFA-III-forming) (EC 4.2.2.18)
   note: natural substrates
   ids: MetaCyc 4.2.2.18-RXN
Gene names in square brackets are Swiss-Prot proteins with that EC number.